Relations of Homo sapiens ITGB2 in PhosphoSitePlus, through Pathway Commons

ITGB2 has its phosphorylation controlled by LCK [PMID 22990843]; PRKCA [PMID 11700305, 12682249, 16301335, 17107954, 18550856, 23001012 and 5 more]; PRKCB [PMID 11700305, 12682249, 16301335, 17107954, 18550856, 23001012 and 5 more]; PRKCD [PMID 11700305, 12682249, 16301335, 17107954, 18550856, 23001012 and 5 more]; PRKCH [PMID 11700305, 12682249, 16301335, 17107954, 18550856, 23001012 and 5 more].